PIB1 (SGD:S000002721)
GO-CAM causal activity model. Organism: Saccharomyces cerevisiae S288C.

Annotated activities:
- PIB1 acts in negative regulation of gluconeogenesis [mutant phenotype: PMID 31604822]
- PIB1 acts in protein ubiquitination [direct assay: PMID 31604822]
- PIB1 acts in regulation of protein catabolic process [mutant phenotype: PMID 31604822]
- PIB1 acts in regulation of protein stability [mutant phenotype: PMID 31604822]
- PIB1 has phosphatidylinositol-3-phosphate binding [direct assay: PMID 9702203]
- PIB1 has ubiquitin-protein transferase activity [direct assay: PMID 11526110]
- PIB1 has zinc ion binding [automatically integrated combinatorial: PMID 30358795]
Other statements:
- PIB1 (located in fungal-type vacuole membrane) [direct assay: PMID 11526110]
- PIB1 (located in late endosome) [direct assay: PMID 11526110]